Pathway figure: 11Beta-Hydroxysteroid Dehydrogenase Type II is a Potential Target for Prevention of Colorectal Tumorigenesis
Paper: 11β-Hydroxysteroid Dehydrogenase Type II is a Potential Target for Prevention of Colorectal Tumorigenesis. Shilin Yang, et al. J Oncobiomarkers. ;1(1):002. PMC3736594, F1

Caption: In tumor epithelial cells, glucocorticoids are converted to inactive 11-keto-forms, reducing glucocorticoid receptor activity, while 11βHSD2 inhibition leads to increased levels of epithelial intracellular active glucocorticoid. The susequent inhibition of the COX-2 pathway and induction of G1 cell cycle arrest through activation of tetinoblastoma protein (Rb, a tumor suppressor) and inhibition of the mTOR pathway lead to inhibition of colorectal tumorigenesis.
